Reaction: NADP+ + L-Arabitol <-> H+ + NADPH + L-Arabinose (SABIO-RK)

Candida intermedia: aldehyde reductase (EC 1.1.1.21). Source: Multiple forms of xylose reductase in Candida intermedia: comparison of their functional properties using quantitative structure-activity relationships, steady-state kinetic analysis, and pH studies (PMID 14690376).
  - NADPH + L-Arabinose => L-Arabitol + NADP+; rate law Michaelis-Menten; pH 7, 25 °C; concentration(NADPH) 0.00022 M, kcat 24.5 s^-1, kcat/Km(L-Arabinose) 1.23e+06 M^-1 s^-1, Km(L-Arabinose) 2e-05 M
Mus musculus: alcohol dehydrogenase (NADP+) (EC 1.1.1.2). Source: Resolution and partial characterization of two aldehyde reductases of mammalian liver (PMID 15991).
  - NADPH + L-Arabinose => NADP+ + L-Arabitol; tissue liver; pH 6.4, 25 °C; Km(L-Arabinose) 0.139 M, concentration(NADPH) 7.5e-05 M, Vmax 0.0009334 katal l^-1
Oryctolagus cuniculus: aldehyde reductase (EC 1.1.1.21), AKR1B1 (P15122). Source: Effects of elevated glucose concentrations on the metabolism of the aortic wall (PMID 4640951).
  - NADPH + L-Arabinose + H+ => L-Arabitol + NADP+; tissue aorta; pH 6.2, 30 °C; concentration(NADPH) 0.0001 M, Km(L-Arabinose) 0.042 M
Pyricularia oryzae: With NAD(+) or NADP(+) as acceptor (EC 1.1.1).
  - H+ + L-Arabinose + NADPH => L-Arabitol + NADP+; recombinant; pH 7.6, 2 °C; concentration(NADPH) 0.0002 M, concentration(L-Arabinose) 0.005 to 0.2 M, specific enz. activity 1.693e-06 ± 8.333e-08 katal g^-1, Km(L-Arabinose) 0.0197 M, Vmax 6e-06 katal g^-1
Sus scrofa: alcohol dehydrogenase (NADP+) (EC 1.1.1.2), AKR1A1 (P50578). Source: Triphosphopyridine Nucleotide-linked Aldehyde Reductase (PMID 4402936).
  - NADP+ + L-Arabitol => NADPH + L-Arabinose; tissue kidney; pH 10, 25 °C; concentration(L-Arabitol) 0.1 M, kcat 1.767 s^-1, concentration(NADP+) 0.0005 M, Km(L-Arabitol) 1.36 M
Trichoderma reesei: With NAD(+) or NADP(+) as acceptor (EC 1.1.1), xyl1 (Q876L8). Source: The D-xylose reductase of Hypocrea jecorina is the major aldose reductase in pentose and D-galactose catabolism and necessary for beta-galactosidase and cellulase induction by lactose (PMID 17924946).
  - NADPH + H+ + L-Arabinose => NADP+ + L-Arabitol; rate law Michaelis-Menten; recombinant; pH 7, 30 °C; Km(L-Arabinose) 0.041 ± 0.006 M, kcat/Km(L-Arabinose) 313 ± 45 M^-1 s^-1, kcat 12.76 ± 0.52 s^-1, concentration(L-Arabinose) 0.005 to 0.1 M, Vmax 0.000175 ± 7e-06 katal g^-1, concentration(NADPH) 0.00015 M
  - L-Arabitol + NADP+ => NADPH + L-Arabinose + H+; rate law Michaelis-Menten; recombinant; pH 8.6, 30 °C; kcat/Km(L-Arabitol) 15 ± 1 M^-1 s^-1, Km(L-Arabitol) 0.076 ± 0.001 M, kcat 1.17 ± 0.01 s^-1, concentration(NADP+) 0.00015 M, Vmax 1.6e-05 ± 1e-06 katal g^-1, concentration(L-Arabitol) 0.005 to 0.1 M